Ortholog: thiosulfate sulfurtransferase
KEGG ortholog K03972
Symbol: pspE
EC: 2.8.1.1

Reactions catalysed
Thiosulfate + Cyanide ion <=> Sulfite + Thiocyanate (R01931)

Pathways
Sulfur metabolism (map00920)
Metabolic pathways (map01100)
Microbial metabolism in diverse environments (map01120)

Functional classification
KEGG Orthology (KO) > Not Included in Pathway or Brite > Unclassified: genetic information processing > Others

Genes in model organisms
Escherichia coli K-12 MG1655: pspE

Cross-references
COG: COG0607

References
Brissette JL et al. Characterization and sequence of the Escherichia coli stress-induced psp operon. J Mol Biol 220:35-48 (1991) PMID:1712397
